Class: transporter

Members:
- ANKH inorganic pyrophosphate transport regulator: ANKH (ANKH inorganic pyrophosphate transport regulator)

Target family: SLC62 Pyrophosphate transporters